Organism: Homo sapiens

Complexes listed under this subunit:
- [this subunit] x4 [PDB; PDB:3aqq]

Subunit: CARHSP1